MNXR131474: flavin-containing monooxygenase

Reaction: Sulindac S-oxide + NADP(+) + H2O = O2 + NADPH + sulindac
Not balanced or not checked.
Compounds:
- Sulindac S-oxide (MNXM169175; sabiorkM:27950)
- NADP(+) (MNXM5; chebi:58349), C21H25N7O17P3, charge -3, SMILES NC(=O)C1=CC=C[N+]([C@@H]2O[C@H](COP(=O)([O-])OP(=O)([O-])OC[C@H]3O[C@@H](N4C=NC5=C4N=CN=C5N)[C@H](OP(=O)([O-])[O-])[C@@H]3O)[C@@H](O)[C@H]2O)=C1
- H2O (WATER; mnx:WATER), H2O, charge 0, SMILES [H]O[H]
- O2 (MNXM735438; chebi:15379), O2, charge 0, SMILES O=O
- NADPH (MNXM738702; chebi:57783), C21H26N7O17P3, charge -4, SMILES NC(=O)C1=CN([C@@H]2O[C@H](COP(=O)([O-])OP(=O)([O-])OC[C@H]3O[C@@H](N4C=NC5=C4N=CN=C5N)[C@H](OP(=O)([O-])[O-])[C@@H]3O)[C@@H](O)[C@H]2O)C=CC1
- sulindac (MNXM740212; chebi:9352), C20H17FO3S, charge 0, SMILES CC1=C(CC(=O)O)C2=C(C=CC(F)=C2)/C1=C\C1=CC=C(S(C)=O)C=C1
EC numbers: 1.14.13.8 (flavin-containing monooxygenase)

The same reaction in each source database:
- SABIO-RK 12728: H+ + NADPH + O2 + Sulindac = H2O + NADP+ + Sulindac S-oxide
